Igsf9 (MGI:MGI:2135283)
GO-CAM causal activity model. Organism: Mus musculus.

Annotated activities:
- Igsf9 has cell-cell adhesion mediator activity [direct assay: PMID 24647940]
- Igsf9 acts causally upstream of or within homophilic cell-cell adhesion [direct assay: PMID 24647940]
- Igsf9 acts causally upstream of or within dendrite development (occurs in CNS neuron (sensu Vertebrata)) [mutant phenotype: PMID 15340157]
- Igsf9 acts causally upstream of or within regulation of synapse organization [mutant phenotype: PMID 24647940]
Other statements:
- Igsf9 (located in axon (part of hippocampal neuron)) [direct assay: PMID 24647940]
- Igsf9 (located in dendrite (part of CNS neuron (sensu Vertebrata))) [mutant phenotype: PMID 15340157]
- Igsf9 (located in inhibitory synapse (part of hippocampal neuron)) [direct assay: PMID 24647940]